Organism: Drosophila melanogaster
Source: Phospho.ELM

Substrates and sites (1):
- Arr2 (Arrestin 2): S366 KRSNAMKKMKSIEQHRNVKGY; PMID 8185954

Kinase or kinase group: Caki drome
